Reaction: L-proline [side 1] + Na(+) [side 2] + L-tyrosine [side 2] = L-proline [side 2] + Na(+) [side 1] + L-tyrosine [side 1]
Mass and charge balanced. Transport between compartments.
Compounds:
- L-proline (MNXM114; chebi:60039), C5H9NO2, charge 0, SMILES O=C([O-])[C@@H]1CCC[NH2+]1
- Na(+) (MNXM27; chebi:29101), Na, charge 1, SMILES [Na+]
- L-tyrosine (MNXM76; chebi:58315), C9H11NO3, charge 0, SMILES [NH3+][C@@H](CC1=CC=C(O)C=C1)C(=O)[O-]

The same reaction in each source database:
- BiGG: Sodium [cytosol] + L-Tyrosine [cytosol] + L-Proline [extracellular] = L-Proline [cytosol] + Sodium [extracellular] + L-Tyrosine [extracellular]
- VMH: Sodium [extracellular] + L-proline [cytosol] + L-tyrosine [extracellular] => Sodium [cytosol] + L-tyrosine [cytosol] + L-proline [extracellular]

Names: Y+LAT2 Utilized transport

Source identifiers: BiGG r1786, VMH r1786
MetaNetX MNXR105713
